A compound

Properties:
Formula: C19H12F3N3O3S
Exact mass: 419.0551
Mol weight: 419.38

This compound is Zopolrestat.
KEGG compound C01865

Comment:
Same as: D02328

Cross-references:
CAS: 110703-94-1
PubChem: 4979
ChEBI: 46609
PDB-CCD: ZST[PDBj]
J-GLOBAL: J360.579E
